Target: Nav1.4
Class: voltage-gated ion channel
Family: Voltage-gated sodium channels (NaV)
Genes: human SCN4A; mouse Scn4a; rat Scn4a

Ligands:
1. Approved drug: cannabidiol (channel blocker; pIC50 5.7; human; PMID 30219789)
2. Approved drug: cannabidiol (channel blocker; pIC50 5.0; human; PMID 33836525)
3. Approved drug: lidocaine (channel blocker, pore blocker; pIC50 2.7; rat; PMID 10533585)
4. Approved drug: mexiletine (channel blocker, antagonist; pIC50 3.4; human; PMID 14608007)
5. β-scorpion toxin TiTXγ (activator, agonist; rat; PMID 9048656)
6. batrachotoxin (activator, full agonist, family selective; rat; PMID 9482942)
7. grayanotoxin III (activator, agonist; rat; PMID 11562450)
8. veratridine (activator, partial agonist, family selective; rat; PMID 9482942)
9. μ-conotoxin GIIIA (channel blocker, antagonist; pIC50 7.3-7.7; rat; PMID 10627583, 1325372)
10. μ-conotoxin GIIIA (channel blocker, pore blocker, family selective; pIC50 5.9; human; PMID 8058462)
11. μ-conotoxin KIIIA (channel blocker, binding; pKd 7.3; rat; PMID 17724025)
12. μ-conotoxin PIIIA (channel blocker, antagonist; pIC50 7.4; rat; PMID 10627583)
13. C4Pen (channel blocker, inhibition; pIC50 7.9; human)
14. GNE-616 (channel blocker, inhibition; pKd 6.0; human; PMID 30943032)
15. saxitoxin (channel blocker, pore blocker, family selective; pIC50 8.4; rat; PMID 11159437)
16. tetrodotoxin (channel blocker, pore blocker, family selective; pIC50 7.6; human; PMID 8058462)
17. tetrodotoxin (channel blocker, pore blocker; pIC50 8.3; rat; PMID 2559760)
18. AFT-II (gating inhibitor, slows inactivation; pEC50 7.5; human; PMID 15169781)
19. ATX-II (gating inhibitor, slows inactivation; pEC50 7.0-7.3; human; PMID 15169781, 8660409)
20. Bc-III (gating inhibitor, slows inactivation; pEC50 6.1; human; PMID 15169781)
21. AM-6120 (inhibitor, inhibition; pIC50 7.0; human; PMID 30346167)